Organism: Homo sapiens

Regulation collected from pathway and interaction resources:
GATA3 (Trans-acting T-cell-specific transcription factor GATA-3) induces transcription of [this gene product] [DoRothEA-A, HTRI, HTRIdb, PAZAR, DoRothEA confidence A; PMID 19559773]
hsa-miR-96 targets the mRNA of [this gene product] [miRecords; PMID 19363479]
Binding partners, no direction known: C1orf216 [HuRI, IntAct; PMID 25416956, 32296183]; CALM1 [CA1, Cui2007, Wang; PMID 10336484, 1469047]; CALM2 [CA1, Cui2007, Wang; PMID 10336484, 1469047]; CALM3 [CA1, Cui2007, Wang; PMID 10336484, 1469047]; NCK1 [DOMINO, SPIKE; PMID 17474147]; PIK3R1 [DOMINO, SPIKE; PMID 17474147]; RAB27A [HPRD, HuRI; PMID 12590134]

Intercellular roles and location: intracellular, transmembrane

Target: MYRIP
Identifier: Q8NFW9
Protein name: Rab effector MyRIP